Osteocalcin (BGLAP) hormone produced by osteoblasts binds GPR158 receptor and regulates brain development (Human).
Organism: Homo sapiens
Type: Gene Ontology causal activity model

Activities:
1. gamma-glutamyl carboxylase activity, enabled by GGCX [direct assay: PMID 17073445]
   input: BGLAP [PMID 17073445]
   part of: negative regulation of neurotransmitter secretion [PMID 17073445]
   directly negatively regulates (-) step 2 (BGLAP hormone activity)

2. hormone activity, enabled by BGLAP [sequence similarity: GO_REF:0000024]
   occurs in: extracellular region [GO_REF:0000024]
   part of: brain development (part of cognition (part of positive regulation of neurotransmitter secretion)) [GO_REF:0000024]
   provides input for step 3 (GPR158 transmembrane signaling receptor activity) [sequence similarity: PMID 28851741]

3. transmembrane signaling receptor activity, enabled by GPR158 [sequence similarity: GO_REF:0000024]
   occurs in: plasma membrane [PMID 31189666]
   part of: brain development (part of cognition (part of positive regulation of neurotransmitter secretion)) [GO_REF:0000024]

Gene products: BGLAP, GGCX, GPR158